Schematic view of the signalling pathways elicited in ARPE‐19 cells under oxygen–glucose deprivation (OGD) conditions
Hyperbaric oxygen therapy suppresses hypoxia and reoxygenation injury to retinal pigment epithelial cells through activating peroxisome proliferator activator receptor‐alpha signalling. Tzong‐Bor Sun, et al. J Cell Mol Med. 2023 Oct;27(20):109170. PMC10568664, F6

Schematic view of the signalling pathways elicited in ARPE‐19 cells under oxygen–glucose deprivation (OGD) conditions. OGD inhibited the PPAR‐α mediated p‐AKT (and resulted in decreased mitochondria membrane potential and decreased antioxidants), increased ROS generation and broke tight junction proteins (e.g. F‐actin and ZO‐1) and induced caspase‐9/‐3‐mediated apoptosis. PPAR‐α downregulation under OGD also decreased p‐ERK expression and LC3B activation, resulting in autophagy. Hyperbaric oxygen (HBO) preconditioning could attenuate the OGD‐induced apoptosis and autophagy signalling pathway by normalizing the PPAR‐α expression. A specific PPAR‐α antagonist, GW6471, can antagonize all the protection effects exerted by HBO in OGD‐injured retinal pigment epithelial cells.

Candidate Homo sapiens genes, from OCR of the figure and alias matching: PPARA, FGFR1, TJP1, EIF2AK3, ACTA1, ACTA2, ACTB, ACTC1, ACTG1, ACTG2, MAP1LC3B, GTF2H1, SQSTM1, KHDRBS1, NUP62, DCTN4, GPX1, GPX2, GPX3, GPX4, GPX5, GPX6, GPX7, GPX8, CAT, CRAT, GLYAT, SOD1, SOD2, SOD3
